Automatic matches of the figure's words to Homo sapiens gene names (unchecked): IRS1, TRIB3, PC

Caption: The NF-κB signalling pathway is involved in the diabetic atherosclerosis. Decreased NO produced by eNOS is associated with diabetic atherosclerosis. PI3K and AMPK are upstream of Akt and eNOS. Under hyperglycemic conditions, PKC activates NOX, the major source of reactive ROS production, leading to the activation of p38 MAPK and NF-κB and decrease in NO bioavailability. AMPK suppression in the context of high glucose contributes to the downregulation of the Akt/NO cascade. Increased levels of TRIB3 inhibit the phosphorylation of Akt directly or by reducing activation of PI3K/Akt. SIRT1 stimulates NO production by deacetylating eNOS at lysine residues or by upregulating AMPK. PPARγ agonists activate AMPK, which in turn increases the bioactivity of eNOS and prevents PKC-activated NOX caused by high glucose. PKC: protein kinase; NOX: NADPH oxidase; TRIB3: Tribbles homolog 3; ROS: reactive oxygen species; p38 MAPK: p38 mitogen-activated protein kinase; PI3K: phosphatidylinositol 3-kinase; AMPK: AMP-activated protein kinase; eNOS: endothelial NO synthase; IRS-1: insulin receptor substrate 1; SIRT1: silent information regulator 1; PPARγ: peroxisome proliferator-activated receptor γ.
Paper: Cellular and Molecular Mechanisms of Diabetic Atherosclerosis: Herbal Medicines as a Potential Therapeutic Approach. Jinfan Tian, et al. Oxid Med Cell Longev. 2017;2017:9080869. PMC5572632, F1
Pathway figure: NFKB signalling pathway is involved in the diabetic atherosclerosis
